Reaction catalysed:
- a 4-saturated-(3S)-3-hydroxyacyl-CoA = a (3E)-enoyl-CoA + H2O
- a (3S)-3-hydroxyacyl-CoA = a (2E)-enoyl-CoA + H2O
Rhea reactions: a (3S)-3-hydroxyacyl-CoA = a (2E)-enoyl-CoA + H2O (RHEA:16105); a 4-saturated-(3S)-3-hydroxyacyl-CoA = a (3E)-enoyl-CoA + H2O (RHEA:20724); (3S)-3-hydroxyadipyl-CoA = (E)-2,3-didehydroadipoyl-CoA + H2O (RHEA:76647)
Pathways recorded on its proteins:
- Lipid metabolism; fatty acid beta-oxidation (222)
- Mycotoxin biosynthesis (4)
- Antibiotic biosynthesis; vancomycin biosynthesis (2)
- Siderophore biosynthesis (2)
- Aromatic compound metabolism; phenylacetate degradation (1)

Swiss-Prot proteins (259 in 157 organisms):
- Acinetobacter baumannii (strain AB0057): fadB (B7I3P1)
- Acinetobacter baumannii (strain AB307-0294): fadB (B7H1I0)
- Acinetobacter baumannii (strain ACICU): fadB (B2I2J9)
- Acinetobacter baumannii (strain AYE): fadB (B0VE45)
- Acinetobacter baumannii (strain SDF): fadB (B0VLX4)
- Acinetobacter baylyi (strain ATCC 33305 / BD413 / ADP1): fadB (Q6FF68)
- Aeromonas hydrophila subsp. hydrophila (strain ATCC 7966 / DSM 30187 / BCRC 13018 / CCUG 14551 / JCM 1027 / KCTC 2358 / NCIMB 9240 / NCTC 8049): fadB (A0KEL1)
- Aeromonas salmonicida (strain A449): fadB (A4STF2)
- Aliivibrio fischeri (strain ATCC 700601 / ES114) (Vibrio fischeri): fadB (Q5E8X6), fadJ (Q5E3U1)
- Aliivibrio fischeri (strain MJ11) (Vibrio fischeri): fadB (B5FEW8)
- Aliivibrio salmonicida (strain LFI1238) (Vibrio salmonicida (strain LFI1238)): fadB (B6EGU2)
- Alternaria alternata (Alternaria rot fungus) (Torula alternata): ACTT3 (Q589W8), AFT3-1 (Q96VB3), AKT3-1 (Q9P4U9), AKT3-2 (Q9P4U7)
- Amycolatopsis orientalis (Nocardia orientalis): dpgB (G4V4T5), dpgD (G4V4T7)
- Arabidopsis thaliana (Mouse-ear cress): AIM1 (Q9ZPI6), ECHIA (Q6NL24), At4g16800 (F4JML5), MFP2 (Q9ZPI5)
- Bacillus subtilis (strain 168): fadB (P94549)
- Bos taurus (Bovine): ECHS1 (Q58DM8)
- Brassica napus (Rape): O49809
- Caenorhabditis elegans: ech-6 (P34559)
- Cavia porcellus (Guinea pig): EHHADH (P55100)
- Citrobacter koseri (strain ATCC BAA-895 / CDC 4225-83 / SGSC4696): fadB (A8ACZ4), fadJ (A8ADP2)
- Colwellia psychrerythraea (strain 34H / ATCC BAA-681) (Vibrio psychroerythus): fadB (Q489W3)
- Cronobacter sakazakii (strain ATCC BAA-894) (Enterobacter sakazakii): fadB (A7MQP0), fadJ (A7MH81)
- Cucumis sativus (Cucumber): Q39659
- Danio rerio (Zebrafish) (Brachydanio rerio): ehhadh (Q6NYL3)
- Dictyostelium discoideum (Social amoeba): echs1 (Q1ZXF1)
- Ectopseudomonas mendocina (strain ymp) (Pseudomonas mendocina): fadB (A4XSM8)
- Ectopseudomonas oleovorans (Pseudomonas oleovorans): fadB (Q93Q12)
- Enterobacter cloacae: fadB (Q9F0Y7)
- Enterobacter sp. (strain 638): fadB (A4WFX4), fadJ (A4WCW6)
- Escherichia coli (strain 55989 / EAEC): fadB (B7L9A7), fadJ (B7LBJ5)
- Escherichia coli (strain ATCC 8739 / DSM 1576 / NBRC 3972 / NCIMB 8545 / WDCM 00012 / Crooks): fadB (B1IW61), fadJ (B1IXA5)
- Escherichia coli (strain K12 / DH10B): fadB (B1XAK8), fadJ (B1X9L4)
- Escherichia coli (strain K12 / MC4100 / BW2952): fadB (C5A020), fadJ (C4ZVN2)
- Escherichia coli (strain K12): fadB (P21177), fadJ (P77399), paaF (P76082)
- Escherichia coli (strain SE11): fadB (B6I4I6), fadJ (B6I6Q4)
- Escherichia coli (strain SMS-3-5 / SECEC): fadB (B1LM32), fadJ (B1LME7)
- Escherichia coli (strain UTI89 / UPEC): fadB (Q1R466), fadJ (Q1R972)
- Escherichia coli O127:H6 (strain E2348/69 / EPEC): fadB (B7UNH4), fadJ (B7UFZ8)
- Escherichia coli O139:H28 (strain E24377A / ETEC): fadB (A7ZU51), fadJ (A7ZPF8)
- Escherichia coli O157:H7: fadB (Q8X8I2), fadJ (Q8XCP2)
- Escherichia coli O157:H7 (strain EC4115 / EHEC): fadB (B5YY93), fadJ (B5YXY4)
- Escherichia coli O17:K52:H18 (strain UMN026 / ExPEC): fadB (B7NFE7), fadJ (B7N5V2)
- Escherichia coli O1:K1 / APEC: fadJ (A1ADI8)
- Escherichia coli O45:K1 (strain S88 / ExPEC): fadB (B7MHD1), fadJ (B7MGV7)
- Escherichia coli O6:H1 (strain CFT073 / ATCC 700928 / UPEC): fadB (Q8FBI2), fadJ (Q8FFG4)
- Escherichia coli O6:K15:H31 (strain 536 / UPEC): fadB (Q0TAL0), fadJ (Q0TFA6)
- Escherichia coli O7:K1 (strain IAI39 / ExPEC): fadB (B7NV20), fadJ (B7NP24)
- Escherichia coli O8 (strain IAI1): fadB (B7M649), fadJ (B7M6M2)
- Escherichia coli O81 (strain ED1a): fadB (B7N2F2), fadJ (B7MY16)
- Escherichia coli O9:H4 (strain HS): fadB (A8A6V1), fadJ (A8A2L0)
- Escherichia fergusonii (strain ATCC 35469 / DSM 13698 / CCUG 18766 / IAM 14443 / JCM 21226 / LMG 7866 / NBRC 102419 / NCTC 12128 / CDC 0568-73): fadB (B7LTY9), fadJ (B7LLD0)
- Homo sapiens (Human): HADHA (P40939), ECHS1 (P30084), EHHADH (Q08426)
- Idiomarina loihiensis (strain ATCC BAA-735 / DSM 15497 / L2-TR): fadB (Q5QXH7), fadJ (Q5QXM1)
- Klebsiella pneumoniae subsp. pneumoniae (strain ATCC 700721 / MGH 78578): fadB (A6TGM4), fadJ (A6TC19)
- Klebsiella variicola (strain 342) (Klebsiella pneumoniae): fadB (B5XYH0), fadJ (B5XVW2)
- Mus musculus (Mouse): Hadha (Q8BMS1), Echs1 (Q8BH95), Ehhadh (Q9DBM2)
- Mycobacterium avium (strain 104): echA17 (A0QJH8)
- Mycobacterium bovis (strain ATCC BAA-935 / AF2122/97): echA12 (Q7U004), echA14 (P64019), echA17 (Q7TXE1), echA6 (P64015), echA8 (P64017)
- Mycobacterium bovis (strain BCG / Pasteur 1173P2): echA17 (A1KN36)
- Mycobacterium leprae (strain TN): echA12 (P53526), echA6 (Q50130), echA8 (O07137)
- Mycobacterium tuberculosis (strain ATCC 25177 / H37Ra): echA17 (A5U753)
- Mycobacterium tuberculosis (strain ATCC 25618 / H37Rv): echA12 (P9WNN7), echA14 (P9WNN5), echA17 (P9WNN3), echA6 (P9WNP1), echA8 (P9WNN9)
- Mycobacterium tuberculosis (strain CDC 1551 / Oshkosh): echA12 (P9WNN6), echA14 (P9WNN4), echA17 (P9WNN2), echA6 (P9WNP0), echA8 (P9WNN8)
- Mycolicibacterium paratuberculosis (strain ATCC BAA-968 / K-10) (Mycobacterium paratuberculosis): echA17 (Q73VC7)
- Mycosarcoma maydis (Corn smut fungus) (Ustilago maydis): fer4 (Q4PEN0)
- Oryza sativa subsp. japonica (Rice): MFP (Q8W1L6)
- Pectobacterium atrosepticum (strain SCRI 1043 / ATCC BAA-672) (Erwinia carotovora subsp. atroseptica): fadB (Q6DAP5), fadJ (Q6D2L7)
- Pectobacterium carotovorum subsp. carotovorum (strain PC1): fadJ (C6DAL7)
- Photobacterium profundum (strain SS9): fadB (Q6LW06), fadJ (Q6LTK3)
- Photorhabdus laumondii subsp. laumondii (strain DSM 15139 / CIP 105565 / TT01) (Photorhabdus luminescens subsp. laumondii): fadB (Q7MZ92), fadJ (Q7N288)
- Pongo abelii (Sumatran orangutan) (Pongo pygmaeus abelii): ECHS1 (Q5R646), EHHADH (Q5R5M8)
- Pseudomonas aeruginosa (strain ATCC 15692 / DSM 22644 / CIP 104116 / JCM 14847 / LMG 12228 / 1C / PRS 101 / PAO1): fadB (Q9HZJ2)
- Pseudomonas aeruginosa (strain LESB58): fadB (B7UYR6)
- Pseudomonas aeruginosa (strain UCBPP-PA14): fadB (Q02PH8)
- Pseudomonas entomophila (strain DSM 28517 / CCUG 61470 / CECT 7985 / L48): fadB (Q1I7D4)
- Pseudomonas fluorescens (strain ATCC BAA-477 / NRRL B-23932 / Pf-5): fadB (Q4KFC4)
- Pseudomonas fluorescens (strain Pf0-1): fadB (Q3K9D8)
- Pseudomonas fluorescens (strain SBW25): fadB (C3K613)
- Pseudomonas fragi: fadB (P28793)
- Pseudomonas paraeruginosa (strain DSM 24068 / PA7) (Pseudomonas aeruginosa (strain PA7)): fadB (A6V382)
- Pseudomonas putida (Arthrobacter siderocapsulatus): fadB (Q9AHY3)
- Pseudomonas putida (strain ATCC 47054 / DSM 6125 / CFBP 8728 / NCIMB 11950 / KT2440): fadB (Q88L02)
- Pseudomonas putida (strain ATCC 700007 / DSM 6899 / JCM 31910 / BCRC 17059 / LMG 24140 / F1): fadB (A5W6H0)
- Pseudomonas putida (strain GB-1): fadB (B0KH74)
- Pseudomonas putida (strain W619): fadB (B1J5A5)
- Pseudomonas savastanoi pv. phaseolicola (strain 1448A / Race 6) (Pseudomonas syringae pv. phaseolicola (strain 1448A / Race 6)): fadB (Q48GW3)
- Pseudomonas syringae pv. syringae (strain B728a): fadB (Q4ZRA0)
- Pseudomonas syringae pv. tomato (strain ATCC BAA-871 / DC3000): fadB (Q87ZB2)
- Psychrobacter arcticus (strain DSM 17307 / VKM B-2377 / 273-4): fadB (Q4FQC6)
- Psychrobacter cryohalolentis (strain ATCC BAA-1226 / DSM 17306 / VKM B-2378 / K5): fadB (Q1Q8J9)
- Psychrobacter sp. (strain PRwf-1): fadB (A5WH99)
- Rattus norvegicus (Rat): Hadha (Q64428), Echs1 (P14604), Ehhadh (P07896)
- Rhizobium meliloti (strain 1021) (Ensifer meliloti) (Sinorhizobium meliloti): fadB1 (Q52995)
- Rhodobacter capsulatus (strain ATCC BAA-309 / NBRC 16581 / SB1003): fadB1 (P24162)
- Rickettsia felis (strain ATCC VR-1525 / URRWXCal2) (Rickettsia azadi): RF_0890 (Q4UL32)
- Rickettsia prowazekii (strain Madrid E): RP560 (Q9ZCZ1)
- Rickettsia typhi (strain ATCC VR-144 / Wilmington): RT0547 (Q68WH7)
- Salmonella agona (strain SL483): fadB (B5EZW0), fadJ (B5EZR9)
- Salmonella choleraesuis (strain SC-B67): fadB (Q57HM6), fadJ (Q57LW6)
- Salmonella dublin (strain CT_02021853): fadJ (B5FPN1)
- Salmonella enteritidis PT4 (strain P125109): fadB (B5QW85), fadJ (B5R3R9)
- Salmonella gallinarum (strain 287/91 / NCTC 13346): fadB (B5RFL6), fadJ (B5RCL3)
- Salmonella heidelberg (strain SL476): fadJ (B4TCA8)
- Salmonella newport (strain SL254): fadB (B4SZ85), fadJ (B4SZR0)
- Salmonella paratyphi A (strain AKU_12601): fadB (B5BIZ0), fadJ (B5BBA1)
- Salmonella paratyphi A (strain ATCC 9150 / SARB42): fadB (Q5PKQ2), fadJ (Q5PCX6)
- Salmonella paratyphi B (strain ATCC BAA-1250 / SPB7): fadB (A9MYB0), fadJ (A9N453)
- Salmonella schwarzengrund (strain CVM19633): fadB (B4TNZ1), fadJ (B4TQC2)
- Salmonella typhi: fadB (Q8Z3C6), fadJ (Q8Z4Z0)
- Salmonella typhimurium (strain LT2 / SGSC1412 / ATCC 700720): fadB (Q9L6L5), fadJ (Q8ZNA7)
- Serratia proteamaculans (strain 568): fadB (A8G8D1), fadJ (A8GH86)
- Shewanella amazonensis (strain ATCC BAA-1098 / SB2B): fadB (A1S1I8), fadJ (A1S7L6)
- Shewanella baltica (strain OS155 / ATCC BAA-1091): fadB (A3CYJ4), fadJ (A3D684)
- Shewanella baltica (strain OS185): fadB (A6WHA0), fadJ (A6WQ25)
- Shewanella baltica (strain OS195): fadB (A9KU91)
- Shewanella baltica (strain OS223): fadB (B8E3R3)
- Shewanella frigidimarina (strain NCIMB 400): fadB (Q08A39), fadJ (Q07ZP8)
- Shewanella halifaxensis (strain HAW-EB4): fadB (B0TLB9), fadJ (B0TL21)
- Shewanella loihica (strain ATCC BAA-1088 / PV-4): fadB (A3Q8U4), fadJ (A3QFP3)
- Shewanella oneidensis (strain ATCC 700550 / JCM 31522 / CIP 106686 / LMG 19005 / NCIMB 14063 / MR-1): fadB (Q8EKR9), fadJ (Q8ECP7)
- Shewanella pealeana (strain ATCC 700345 / ANG-SQ1): fadB (A8GYG0)
- Shewanella piezotolerans (strain WP3 / JCM 13877): fadB (B8CH91)
- Shewanella putrefaciens (strain CN-32 / ATCC BAA-453): fadB (A4Y1B6), fadJ (A4Y897)
- Shewanella sediminis (strain HAW-EB3): fadB (A8FP63)
- Shewanella sp. (strain ANA-3): fadB (A0KR50), fadJ (A0KV76)
- Shewanella sp. (strain MR-4): fadB (Q0HPB7), fadJ (Q0HKD1)
- Shewanella sp. (strain MR-7): fadB (Q0I0T3), fadJ (Q0HWN3)
- Shewanella sp. (strain W3-18-1): fadB (A1RDW6), fadJ (A1RI92)
- Shewanella woodyi (strain ATCC 51908 / MS32): fadB (B1KCZ3)
- Shigella boydii serotype 18 (strain CDC 3083-94 / BS512): fadB (B2TVJ5), fadJ (B2TWV4)
- Shigella boydii serotype 4 (strain Sb227): fadJ (Q31YB7)
- Shigella dysenteriae serotype 1 (strain Sd197): fadB (Q32A21), fadJ (Q32DJ4)
- Shigella flexneri: fadB (Q83PG1), fadJ (Q83QQ0)
- Shigella flexneri serotype 5b (strain 8401): fadB (Q0SZ36), fadJ (Q0T2E6)
- Shigella sonnei (strain Ss046): fadB (Q3YVC1), fadJ (Q3YZM2)
- Stutzerimonas stutzeri (strain A1501) (Pseudomonas stutzeri): fadB (A4VKA3)
- Sus scrofa (Pig): HADHA (Q29554)
- Thermus thermophilus (strain ATCC 27634 / DSM 579 / HB8): TTHA0550 (Q5SKU3)
- Vibrio atlanticus (strain LGP32) (Vibrio splendidus (strain Mel32)): fadB (B7VGL4)
- Vibrio campbellii (strain ATCC BAA-1116): fadB (A7N1D2), fadJ (A7MS61)
- Vibrio cholerae serotype O1 (strain ATCC 39315 / El Tor Inaba N16961): fadB (Q9KNI1), fadJ (Q9KT58)
- Vibrio cholerae serotype O1 (strain ATCC 39541 / Classical Ogawa 395 / O395): fadB (A5F465), fadJ (A5F2P2)
- Vibrio cholerae serotype O1 (strain M66-2): fadB (C3LSI3)
- Vibrio parahaemolyticus serotype O3:K6 (strain RIMD 2210633): fadB (Q87TN9), fadJ (Q87MM3)
- Vibrio vulnificus (strain CMCP6): fadB (Q8DDK6), fadJ (Q8DB47)
- Vibrio vulnificus (strain YJ016): fadB (Q7MQH9), fadJ (Q7MIS5)
- Yersinia enterocolitica serotype O:8 / biotype 1B (strain NCTC 13174 / 8081): fadB (A1JIG4), fadJ (A1JK30)
- Yersinia pestis: fadB (Q8ZAN0), fadJ (Q8ZD45)
- Yersinia pestis (strain Pestoides F): fadB (A4TR27), fadJ (A4TM82)
- Yersinia pestis bv. Antiqua (strain Angola): fadB (A9R754)
- Yersinia pestis bv. Antiqua (strain Antiqua): fadB (Q1C2C4), fadJ (Q1C660)
- Yersinia pestis bv. Antiqua (strain Nepal516): fadB (Q1CN99), fadJ (Q1CHK2)
- Yersinia pseudotuberculosis serotype I (strain IP32953): fadB (Q66FR8), fadJ (Q668V1)
- Yersinia pseudotuberculosis serotype IB (strain PB1/+): fadB (B2K0Z6)
- Yersinia pseudotuberculosis serotype O:1b (strain IP 31758): fadB (A7FDF2), fadJ (A7FGK1)
- Yersinia pseudotuberculosis serotype O:3 (strain YPIII): fadB (B1JP63)
- Zymoseptoria tritici (strain CBS 115943 / IPO323) (Speckled leaf blotch fungus) (Septoria tritici): MYCGRDRAFT_76805 (F9XMX6)

This is EC 4.2.1.17, enoyl-CoA hydratase.
Other names: enoyl hydrase; unsaturated acyl-CoA hydratase
Class: Lyases (EC 4.-.-.-) > Carbon-oxygen lyases (EC 4.2.-.-) > Hydro-lyases (EC 4.2.1.-)
Comments:
- Acts in the reverse direction.
- With cis-compounds, yields (3R)-3-hydroxyacyl-CoA (cf. EC 4.2.1.74).
